RHEA:74299: D-isoleucine(out) + D-serine(in) = D-isoleucine(in) + D-serine(out)

Left side:
- D-isoleucine [D-isoleucine zwitterion] (outside): CHEBI:193151; formula C6H13NO2, charge 0; SMILES CC[C@@H](C)[C@@H]([NH3+])C(=O)[O-]
- D-serine [D-serine zwitterion] (inside): CHEBI:35247; formula C3H7NO3, charge 0; SMILES [NH3+][C@H](CO)C(=O)[O-]
Right side:
- D-isoleucine [D-isoleucine zwitterion] (inside): CHEBI:193151; formula C6H13NO2, charge 0; SMILES CC[C@@H](C)[C@@H]([NH3+])C(=O)[O-]
- D-serine [D-serine zwitterion] (outside): CHEBI:35247; formula C3H7NO3, charge 0; SMILES [NH3+][C@H](CO)C(=O)[O-]
Reaction SMILES (left to right): CC[C@@H](C)[C@@H]([NH3+])C(=O)[O-].[NH3+][C@H](CO)C(=O)[O-]>>CC[C@@H](C)[C@@H]([NH3+])C(=O)[O-].[NH3+][C@H](CO)C(=O)[O-]
Status: approved, transport across a membrane, chemically balanced.

Enzymes curated in Swiss-Prot (3 proteins, 3 organisms):
- Rattus norvegicus (Rat): Slc7a10, Asc-type amino acid transporter 1 (P63116; physiological direction left-to-right; experimental; PMID:23426681)
- Homo sapiens (Human): SLC7A10, Asc-type amino acid transporter 1 (Q9NS82; physiological direction left-to-right; by similarity)
- Mus musculus (Mouse): Slc7a10, Asc-type amino acid transporter 1 (P63115; physiological direction left-to-right; by similarity)

Literature: PMID:23426681
